Reaction: NADH + 3 H(+) + Isoputreanine = N-(3-aminopropyl)-4-aminobutanal + NAD(+) + H2O
Mass and charge balanced.

The same reaction in each source database:
- BiGG: 2 H+ + Nicotinamide adenine dinucleotide - reduced + Isoputreanine = H2O H2O + Nicotinamide adenine dinucleotide + Spermidine monoaldehyde 2
- VMH: Water + Nicotinamide adenine dinucleotide + spermidine monoaldehyde 2 => 2 h + Nicotinamide adenine dinucleotide - reduced + isoputreanine

Names: RE2334

Source identifiers: BiGG RE2334C, VMH RE2334C
MetaNetX MNXR103654
